MNXR130976: 3alpha-hydroxysteroid dehydrogenase (Re-specific)

Reaction: 2-Hydroxycyclohexa-3,5-diene-1-one + 2 NADPH = trans-Cyclohexa-3,5-diene-1,2-diol + 2 NADP(+)
Not balanced or not checked.
Compounds:
- 2-Hydroxycyclohexa-3,5-diene-1-one (MNXM163654; sabiorkM:25598), C6H6O2, charge 0, SMILES O=C1C=CC=CC1O
- NADPH (MNXM738702; chebi:57783), C21H26N7O17P3, charge -4, SMILES NC(=O)C1=CN([C@@H]2O[C@H](COP(=O)([O-])OP(=O)([O-])OC[C@H]3O[C@@H](N4C=NC5=C4N=CN=C5N)[C@H](OP(=O)([O-])[O-])[C@@H]3O)[C@@H](O)[C@H]2O)C=CC1
- trans-Cyclohexa-3,5-diene-1,2-diol (MNXM165190; sabiorkM:27253)
- NADP(+) (MNXM5; chebi:58349), C21H25N7O17P3, charge -3, SMILES NC(=O)C1=CC=C[N+]([C@@H]2O[C@H](COP(=O)([O-])OP(=O)([O-])OC[C@H]3O[C@@H](N4C=NC5=C4N=CN=C5N)[C@H](OP(=O)([O-])[O-])[C@@H]3O)[C@@H](O)[C@H]2O)=C1
EC numbers: 1.1.1.213 (3alpha-hydroxysteroid dehydrogenase (Re-specific)); 1.1.1.62 (17beta-estradiol 17-dehydrogenase)

The same reaction in each source database:
- SABIO-RK 11983: 2 NADP+ + trans-Cyclohexa-3,5-diene-1,2-diol = 2 H+ + 2 NADPH + 2-Hydroxycyclohexa-3,5-diene-1-one
